Reaction: H+ + GDP-4-keto-3,6-dideoxy-D-mannose + NADPH <-> GDP-L-colitose + NADP+ (SABIO-RK)

Yersinia pseudotuberculosis: enzyme. Source: Biosynthesis of colitose: expression, purification, and mechanistic characterization of GDP-4-keto-6-deoxy-D-mannose-3-dehydrase (ColD) and GDP-L-colitose synthase (ColC) (PMID 15610039).
  GDP-4-keto-3,6-dideoxy-D-mannose + NADPH + H+ => GDP-L-colitose + NADP+; rate law Michaelis-Menten; recombinant; pH 7.5, 30 °C; concentration(unknown compound) 1.5e-06 M, Km(GDP-4-keto-3,6-dideoxy-D-mannose) 7.5e-05 ± 1.5e-05 M, Vmax 6.167e-10 ± 5e-11 M s^-1, concentration(NADPH) 0.0001 M, concentration(GDP-4-keto-3,6-dideoxy-D-mannose) 1e-05 to 8e-05 M